Variant: SLX4 mutation
KEGG variant 84464v1, Homo sapiens
Type: Loss of function
Gene: SLX4  structure-specific endonuclease subunit SLX4

Variations
* mutations; OmimVar: 613278

Networks
* Double-strand break repair (nt06506)
* Interstrand crosslink repair (nt06508)

Diseases
* Fanconi anemia (H00238)

References
* Stoepker C et al. SLX4, a coordinator of structure-specific endonucleases, is mutated in a new Fanconi anemia subtype. Nat Genet 43:138-41 (2011) PMID:21240277
